Curated chemical-gene interactions, Comparative Toxicogenomics Database
Organism: Mus musculus

The compound results in increased mutagenesis of gene:
- Kras, Trp53 (PMID 13678655)

Compound: riddelliine (MeSH C013672)
